L-methionine biosynthesis via salvage pathway in Geobacter sulfurreducens (strain ATCC 51573 / DSM 12127 / PCA)

Class: Amino-acid biosynthesis

Sub-pathway: S-methyl-5-thio-alpha-D-ribose 1-phosphate from S-methyl-5'-thioadenosine (phosphorylase route)
Step 1 of 1: S-methyl-5'-thioadenosine phosphorylase, gene mtnP (GSU1112), UniProt Q74E52, EC 2.4.2.28
  S-methyl-5'-thioadenosine + phosphate = 5-(methylsulfanyl)-alpha-D-ribose 1-phosphate + adenine [RHEA:11852]
  Function: Catalyzes the reversible phosphorylation of S-methyl-5'-thioadenosine (MTA) to adenine and 5-methylthioribose-1-phosphate. Involved in the breakdown of MTA, a major by-product of polyamine biosynthesis. Responsible for the first step in the methionine salvage pathway after MTA has been generated from S-adenosylmethionine. Has broad substrate specificity with 6-aminopurine nucleosides as preferred substrates.
  Evidence for the pathway: by sequence model

Sub-pathway: L-methionine from S-methyl-5-thio-alpha-D-ribose 1-phosphate
Step 1 of 6: Methylthioribose-1-phosphate isomerase, gene mtnA (GSU3379), UniProt Q746Y8, EC 5.3.1.23
  5-(methylsulfanyl)-alpha-D-ribose 1-phosphate = 5-(methylsulfanyl)-D-ribulose 1-phosphate [RHEA:19989]
  Function: Catalyzes the interconversion of methylthioribose-1-phosphate (MTR-1-P) into methylthioribulose-1-phosphate (MTRu-1-P).
  Evidence for the pathway: by sequence model
